Text mining of the figure suggests these Homo sapiens genes: PI3, CXCL12, CXCR4, PDK1

Caption: Model of CISK-mediated inhibition of CXCR4 sorting and degradation. Upon CXCL12 activation, CXCR4 is internalized into clathrin-coated pits from the plasma membrane. Consequently, CXCR4 is ubiquitinated and transported into the endocytic pathway for degradation in lysosomes. As well as keeping CXCR4 ubiquitinated at the endosomes, AIP4 may also regulate the sorting machinery itself through ubiquitination. When high PI 3-kinase signalling is turned on by various growth factors during development or cancer progression, the degradation of CXCR4 is strongly inhibited. PI 3-kinase stimulation leads to the activation of PDK1 and CISK on endosomal membranes. We propose that CISK negatively regulates the function of endosomal AIP4 through phosphorylation and thereby prevents CXCR4 from being efficiently sorted to lysosomes (see text for further details).
Paper: CISK attenuates degradation of the chemokine receptor CXCR4 via the ubiquitin ligase AIP4. Thomas Slagsvold, et al. EMBO J. 2006 Aug 23;25(16):3738-3749. PMC1553197, F8
Pathway figure: Model of CISK-mediated inhibition of CXCR4 sorting and degradation
